Major terpenoid building blocks, isopentenyl diphosphate (IPP) and dimethylallyl diphosphate (DMAPP), are produced via two different biosynthetic routes: in some species by the so-called mevalonate pathway, and in others by the non-mevalonate or DOXP pathway. Both pathways produce the same key building blocks (IPP and DMAPP), essential in all forms of cellular life. They have apparently involved completely independently, and they share only one enzyme Isopentenyl-diphosphate delta-isomerase (IPDDI). Historically the mevalonate pathway and its enzymes were thoroughly studied in eukaryotes. Some bacteria also use mevalonate pathway, and all of the corresponding genes were identified based on homology with eukaryotic counterparts [Ref.2,3]. Although usually bacteria have only one of the two pathways, there are exceptions: Listeria has boths. Plants also have both, but one of them (DOXP) is of plastid (bacterial) origin. All other eukaryotes and archaea appear to have only mevalonate pathway. ISPC seems to be a missing gene in Brucella ssp. Reconstruction of the mevalonate pathway in archaea including conjectures for some locally missing genes was described [Ref.4]. The alternative DOXP pathway, characteristic of most bacteria was not recognized until very recently (for a review see [Ref.5]), and some aspects of it remained obscure until recently [Ref.6,7].

========= Variant codes:=================

Functional variants will be classified using the first discriminative number:

1.0 - mevalonate pathway
2.0 - non-mevalonate pathway
3.0 - both (mevalonate + non-mevalonate) pathways
-1 - none
0 - to be looked at

Anywhere after the dot in the number:
"9" - missing (but required) genes;
"8" - absentees (not required).

=========Examples:=====================

2.8: nonmevalonate pway without IPDDI (optional; as in prochlorococci)
2.9: nonmevalonate pway with a missing required gene (mostly sequencing, ORF-calling. annotation errors)
1.8: mevalonate patwhay without ACAT: Acetoacetyl-CoA may come from a difference source (eg see Leu-deg susbsystem)

Literature:
Identification, evolution, and essentiality of the mevalonate pathway for isopentenyl diphosphate biosynthesis in gram-positive cocci. Wilding EI Journal of bacteriology 2000 Aug, PMID 10894743
Missing genes in metabolic pathways: a comparative genomics approach. Osterman A Current opinion in chemical biology 2003 Apr, PMID 12714058

These are the curators' notes on the SEED subsystem Isoprenoid Biosynthesis.